Target: doublecortin like kinase 3
Class: enzyme
Family: DCAMKL family
Genes: human DCLK3; mouse Dclk3; rat Dclk3

Ligands:
- compound 5n [PMID: 20483621] (inhibitor, inhibition; human)